Organism: Homo sapiens
Source: HGNC, mainclass

Members (11):
- DYNC1H1, DYNC1I1, DYNC1I2, DYNC1LI1, DYNC1LI2, DYNLL1, DYNLL2, DYNLRB1, DYNLRB2, DYNLT1, DYNLT3

Category: Dynein 1 complex subunits